HRH2 (histamine receptor H2)
Signalling relations curated in SPIKE. Organism: Homo sapiens.

Member of: DEAD (family); Rhodopsin-alpha (family)